Pathway figure: Model representing the interaction of Arabidopsis thaliana plants/Brevipalpus mites/CiLV-C
Paper: Plant Immune System Activation Upon Citrus Leprosis Virus C Infection Is Mimicked by the Ectopic Expression of the P61 Viral Protein. Gabriella D. Arena, et al. Front Plant Sci. 2020;11:1188. PMC7427430, F8

Caption: Model representing the interaction of Arabidopsis thaliana plants/Brevipalpus mites/CiLV-C. The current model integrates the experimental facts obtained in this work with those revealed from previous assays of interaction between A. thaliana plants and B. yothersi mites (; ), and CiLV-C (). Left and right halves of the diagram show hallmarks during the plant interaction with nonviruliferous and viruliferous mites, respectively. Left: During feeding, Brevipalpus mites use their stylets to pierce mesophyll cells and inject saliva that might contain mite-encoded effectors. In response to the interaction with mites, salicylic acid (SA) is accumulated and induces SA-dependent genes (e.g.: pathogenesis-related proteins, PRs), which benefit mite performance. In parallel, jasmonic acid (JA) is increased, triggering the expression of JA-dependent genes such as the ones involved in the synthesis of glucosinolates and the markers from the JA pathway VSP2 (vegetative storage protein 2) and PDF1.2 (plant defensin 1.2). RNA silencing and a reactive oxygen species (ROS) burst restricted to the few cells affected by mite feeding are also triggered. Plant growth and developmental processes are repressed (). Right: Upon plant interaction with viruliferous mites, CiLV-C reaches mesophyll cells with mite salivary flow and moves locally to cells surrounding inoculation sites. Virus presence intensifies ROS production and the SA-mediated response and activates several genes related to cell death and hypersensitive response (HR). Those responses are also triggered by the transient expression of P61, placing this protein in the epicenter of processes triggering typical HR lesions; P61 protein accumulates in the ER membrane, which might cause an ER stress that triggers the upregulation of genes related to unfolded protein response (UPR) and contribute to the induction of cell death. CiLV-C infection also triggers the induction of genes associated with cell growth, which might be involved in hyperplasia and hypertrophy processes. JA response is repressed in virus-infected plants, probably as a consequence of the antagonism exerted by the increased SA production. Viral infection also inhibits the plant primary metabolism, e.g. photosynthesis, likely contributing to the development of the chlorosis symptoms. A putative virus suppressor of RNA silencing (VSR) may target and inactivate the first antiviral defense line, leading to the upregulation of a second line that enhances the RNA silencing activity (). Ultimately, as a result of the activation of several defense mechanisms, CiLV-C remains restricted to cells around the mite feeding sites, where chlorotic/necrotic lesions develop as a probable consequence of an HR-like resulting from an incompatible interaction.
